A biosynthetic gene cluster
Organism: Penicillium brasilianum (NCBI taxon 104259)
Biosynthetic class: NRPS, Type I
Locus: SSWP01000056.1, positions 15500-47500
Annotation: completeness unknown, quality questionable, entry retired (Missing gene annotations).

References: PMID 31480589, doi:10.3390/md17090514

This cluster makes spirotryprostatin G, cyclotryprostatin B, cyclotryprostatin F, cyclotryprostatin G and 1 more (MIBiG BGC0002730).

Compounds
- spirotryprostatin G: SMILES CC(=C[C@H]1[C@]2(C=C3N1C(=O)[C@@H]4CCCN4C3=O)C5=CC=CC=C5NC2=O)C; database ids pubchem:9928968, chemspider:81131458
- cyclotryprostatin B: SMILES CC(=C[C@H]1C2=C([C@@H]([C@]3(N1C(=O)[C@@H]4CCCN4C3=O)O)OC)C5=C(N2)C=C(C=C5)OC)C; database ids npatlas:NPA011596
- cyclotryprostatin F: SMILES COC1=CC2=C(C=C1)C1=C([NH]2)[C@H](C=C(C)C)N2C(=O)[C@]3(O)CCCN3C(=O)[C@@]2(O)[C@H]1OC; database ids npatlas:NPA026623
- cyclotryprostatin G: SMILES CO[C@H]1C2=C([NH]C3=CC=CC=C23)[C@H](C=C(C)C)N2C(=O)[C@@H]3CCCN3C(=O)[C@@]12O; database ids npatlas:NPA026624
- spirocyclic diketopiperazine alkaloid: SMILES C/C(C)=C/[C@H]1C2=C(C3=C(C=C(OC)C=C3)N2)[C@H](O)[C@@]4(O)N1C([C@@H]5CCCN5C4=O)=O